cis-19-cis-41-C44oyl-ACP (cpd16920) in ModelSEED biochemistry

formula C55H103N2O8PRS, charge -1, mass 983.0

Formed in:
- NADPH + H+ + Malonyl-acyl-carrierprotein- + cis-19-C42oyl-ACP <=> H2O + NADP + CO2 + ACP + cis-19-cis-41-C44oyl-ACP (rxn13436)
Consumed in:
- 6 NADH + 6 NADPH + 12 H+ + 6 Malonyl-acyl-carrierprotein- + cis-19-cis-41-C44oyl-ACP <=> 6 H2O + 6 NAD + 6 NADP + 6 CO2 + 6 ACP + cis-19-cis-41-C56oyl-ACP (rxn13457)